Piperlongumine, a Potent Anticancer Phytotherapeutic, Induces Cell Cycle Arrest and Apoptosis In Vitro and In Vivo through the ROS/Akt Pathway in Human Thyroid Cancer Cells
Piperlongumine, a Potent Anticancer Phytotherapeutic, Induces Cell Cycle Arrest and Apoptosis In Vitro and In Vivo through the ROS/Akt Pathway in Human Thyroid Cancer Cells. Fang-Ping Kung, et al. Cancers (Basel). 2021 Sep;13(17):4266. PMC8428232, F9

Illustration of the mechanisms involved in piperlongumine-mediated cellular apoptosis.
